monorden D, monocillin IV, monocillin VI, monocillin VII and 3 more biosynthetic gene cluster from Pochonia chlamydosporia 170 (MIBiG BGC0002187)

Organism: Pochonia chlamydosporia 170 (NCBI taxon 1380566)
Biosynthetic class: PKS
Locus: CM008060.1, positions 2034500-2065000
Annotation: completeness unknown, quality questionable.

Compounds
- monorden D: SMILES CC1C/C=C/CC/C=C/C(=O)CC2=C(C(=O)O1)C(O)=CC(O)=C2Cl; bioactivity: antibacterial at 25.6 µg/mL, antifungal at 28.0 µg/mL; database ids npatlas:NPA032629
- monocillin IV: SMILES C[C@@H]1C/C=C/CCCCC(=O)CC2=CC(=CC(=C2C(=O)O1)O)O; bioactivity: antibacterial at 25.6 µg/mL, antifungal at 56.0 µg/mL; database ids npatlas:NPA003154, chemspider:20115672, pubchem:5275906
- monocillin VI: SMILES C[C@H]1OC(=O)C2=C(C=C(O)C=C2O)CC(=O)CCCC/C=C/[C@@H]1O; bioactivity: antibacterial at 25.6 µg/mL; database ids pubchem:406870989, chemspider:78438984, npatlas:NPA026290
- monocillin VII: SMILES C[C@@H]1CC=CC[C@H](O)C=CC2=C(C(=O)O1)C(O)=CC(O)=C2; bioactivity: antibacterial at 51.2 µg/mL; database ids pubchem:406870990, npatlas:NPA026291
- pochonin M: SMILES C[C@@H]1C[C@H](/C=C/CCCC(=O)CC2=C(C(=CC(=C2Cl)O)O)C(=O)O1)O; bioactivity: antibacterial at 25.6 µg/mL; database ids npatlas:NPA010545, pubchem:42612317, chemspider:78437516
- monocillin V: SMILES C[C@@H]1C[C@H]2O[C@@H]2CCCCC(=O)CC2=C(C(=O)O1)C(O)=CC(O)=C2; bioactivity: antibacterial at 25.6 µg/mL; database ids pubchem:44566247, npatlas:NPA033028
- monocillin II: SMILES C[C@@H]1C/C=C/CC/C=C/C(=O)CC2=C(C(=O)O1)C(O)=CC(O)=C2; bioactivity: antibacterial at 25.6 µg/mL, antifungal at 34.0 µg/mL; database ids npatlas:NPA033027, chembl:CHEMBL562520

Genes, in cluster order
- VFPPC_08964 (OAQ63055.1): polyketide synthase. predicted role: biosynthetic; domain order SAT - PKS_KS(Iterative-KS) - PKS_AT - PT - ACP - Thioesterase
- VFPPC_08963 (OAQ63054.1): radH flavin-dependent halogenase. predicted role: biosynthetic, additional; domains Trp_halogenase
- VFPPC_08962 (OAQ63053.2): major facilitator superfamily protein. predicted role: transport
- VFPPC_08960 (OAQ63051.1): cytochrome P450. predicted role: biosynthetic, additional; domains p450
- VFPPC_08959 (OAQ63050.2): polyketide synthase. predicted role: biosynthetic; domain order PKS_KS(Iterative-KS) - PKS_AT - PKS_DH - PKS_ER - PKS_KR - PKS_PP

References: PMID 31244199, doi:10.1021/acs.jafc.9b01977, doi:10.1016/j.mycres.2009.10.001, doi:10.1128/aem.64.11.4482-4484.1998